Pathway: S-adenosylmethioninamine biosynthesis
Organism: Synechococcus sp. (strain WH7803)

Class: Amine and polyamine biosynthesis

Sub-pathway: S-adenosylmethioninamine from S-adenosyl-L-methionine
Step 1 of 1: S-adenosylmethionine decarboxylase proenzyme, gene speH (SynWH7803_0451), UniProt A5GIW2, EC 4.1.1.50
  S-adenosyl-L-methionine + H(+) = S-adenosyl 3-(methylsulfanyl)propylamine + CO2 [RHEA:15981]
  Cofactors: pyruvate
  Evidence for the pathway: by sequence model
